Reaction class: C8x-C8y:*-C6a:C8x+O2x-C8x+O2x
KEGG reaction class RC03086 (atom-type changes at the reaction centre, the different atoms and the matched atoms)

[Substrate-product pairs]
- 2-Furoate / 2,5-Furandicarboxylate

[Reactions]
- 2,5-Furandicarboxylate <=> 2-Furoate + CO2 (R10213)
